Glycolysis and other metabolic pathways in Müller Glia
The unfolded protein response signaling and retinal Müller cell metabolism. Kristen Kelly, et al. Neural Regen Res. 2018 Nov;13(11):1861-1870. PMC6183030, F2

Glycolysis and other metabolic pathways in Müller Glia.The glycolytic pathway is characterized by ten enzyme catalyzed reactions. Enzymes are listed in the table corresponding to the numbers above each arrow. In addition to glycolysis, glycolytic intermediates are also shuttled to parallel energy pathways including the hexosamine biosynthetic pathway (HBSP) and the de novo serine synthesis pathway (DNSS). Simplified diagram of DNSS and HBSP are shown highlighting relevant reactions, products, and enzymes to retinal metabolism. The HBSP converts fructose-6 phosphate and glutamine to glucosamine-6 phosphate and glutamate via the non-glycolytic enzyme GFAT. The de novo serine synthesis pathway consists of 3 enzyme catalyzed steps through which Müller glia convert 3-phosphoglycerate to serine, which can then be provided to retinal neurons. GFAT: Glutamine:fructose-6-phosphate aminotransferase; OGT: β-linked N-acetylglucosamine transferase.

Automatic matches of the figure's words to Homo sapiens gene names (unchecked): OGT, EOGT, POMGNT1, POMGNT2, GFPT1, GFPT2, DESI1, SLC35G1, ATP8A2, WDTC1, HK1, GCK, HK2, HK3
